Relations between molecules in a Homo sapiens pathway from PathBank.
The pairs below are inferred automatically from reactions and complexes. Any citations are for those, not for the pair itself.

- INPP1 catalyses a step that precedes the step catalysed by IMPA1 [PMID 1377913, 2906139, 8390685, 9322233, 17068342]; INPP4A [PMID 7608176, 8132601, 8390685, 9295334].
- INPP5J catalyses a step that precedes the step catalysed by INPP1 [PMID 1718960, 7721860, 7761412, 8006039, 8390685, 8723348 and 7 more]; INPP4B [PMID 1718960, 7608176, 7721860, 7761412, 8723348, 8769125 and 16 more]; ITPK1 [PMID 1718960, 7721860, 7761412, 8662638, 8723348, 8769125 and 8 more].
- IP6K1 catalyses a step that precedes the step catalysed by PPIP5K1 [PMID 10574768, 10827188, 11502751, 17412958, 17690096, 17702752 and 2 more].
- IPMK catalyses a step that precedes the step catalysed by IPPK [PMID 12027805, 12084730, 12223481, 16293229, 17702752, 17705785]; ITPK1 [PMID 12223481, 16293229].
- IPPK catalyses a step that precedes the step catalysed by IP6K1 [PMID 10574768, 10827188, 11502751, 12084730, 17412958, 17702752 and 3 more].
- ITPK1 catalyses a step that precedes the step catalysed by INPP5J [PMID 10593988]; IPMK [PMID 11042108, 11226235, 12223481]; MINPP1 [PMID 7832765, 9923613, 11042108].
- ITPKA catalyses a step that precedes the step catalysed by INPP5J [PMID 1718960, 7721860, 7761412, 8723348, 8769125, 9374536 and 7 more]; IPMK [PMID 9374536]; MINPP1.
- MINPP1 catalyses a step that precedes the step catalysed by INPP5J [PMID 7832765, 9923613, 10593988]; ITPK1 [PMID 7832765]; ITPKA [PMID 7832765, 9374536].
- NUDT3 catalyses a step that precedes the step catalysed by MINPP1.
- water is consumed under control of MINPP1.
- Each of ATP, myo-inositol 1,3,4,6-tetrakisphosphate is consumed under control of IPMK.
- 1D-myo-inositol 1,4,5,6-tetrakisphosphate is consumed under control of IPMK [PMID 12027805, 16293229].
- myo-inositol 1,3,4,5,6-pentakisphosphate is consumed under control of IPPK [PMID 12084730]; ITPK1; MINPP1 [PMID 7832765].
- 1D-myo-inositol 1,4,5-trisphosphate is consumed under control of INPP5J, IPMK, ITPKA.
- ADP is consumed under control of ITPK1.
- 1D-myo-inositol 1,3,4,5-tetrakisphosphate is consumed under control of INPP5J, IPMK, MINPP1.
- myo-inositol hexakisphosphate is consumed under control of IP6K1, MINPP1.
- 1D-myo-inositol 1,4-bisphosphate is consumed under control of INPP1 [PMID 8390685].
- Each of 1D-myo-inositol 3-phosphate, 1D-myo-inositol 4-phosphate is consumed under control of IMPA1 [PMID 17068342].
- 1D-myo-inositol 1,3,4-trisphosphate is consumed under control of INPP1, INPP4B, ITPK1.
- 1D-myo-inositol 3,4-bisphosphate is consumed under control of INPP4A [PMID 7608176, 9295334].
- 5-diphospho-1D-myo-inositol pentakisphosphate is consumed under control of NUDT3, PPIP5K1.
- D-glucopyranose 6-phosphate is consumed under control of ISYNA1 [PMID 15024000].
- 5,6-bis(diphospho)-1D-myo-inositol tetrakisphosphate is consumed under control of NUDT3.
- water is used to produce 1D-myo-inositol 1,4,5-trisphosphate, phosphate(3-).
- Each of ATP, 1D-myo-inositol 1,4,5,6-tetrakisphosphate is used to produce ADP, myo-inositol 1,3,4,5,6-pentakisphosphate.
- myo-inositol 1,3,4,6-tetrakisphosphate is used to produce myo-inositol 1,3,4,5,6-pentakisphosphate.
- myo-inositol 1,3,4,5,6-pentakisphosphate is used to produce 1D-myo-inositol 1,4,5,6-tetrakisphosphate, 1D-myo-inositol 3,4,5,6-tetrakisphosphate, ATP, myo-inositol hexakisphosphate.
- 1D-myo-inositol 1,4,5-trisphosphate is used to produce 1D-myo-inositol 1,3,4,5-tetrakisphosphate, 1D-myo-inositol 1,4,5,6-tetrakisphosphate, 1D-myo-inositol 1,4-bisphosphate.
- ADP is used to produce 1D-myo-inositol 3,4,5,6-tetrakisphosphate, ATP.
- 1D-myo-inositol 1,3,4,5-tetrakisphosphate is used to produce 1D-myo-inositol 1,3,4-trisphosphate, 1D-myo-inositol 1,4,5-trisphosphate, myo-inositol 1,3,4,5,6-pentakisphosphate, phosphate(3-).
- myo-inositol hexakisphosphate is used to produce 5-diphospho-1D-myo-inositol pentakisphosphate, myo-inositol 1,3,4,5,6-pentakisphosphate.
- 1D-myo-inositol 1,4-bisphosphate is used to produce 1D-myo-inositol 4-phosphate [PMID 8390685].
- Each of 1D-myo-inositol 3-phosphate, 1D-myo-inositol 4-phosphate is used to produce myo-inositol [PMID 17068342].
- 1D-myo-inositol 1,3,4-trisphosphate is used to produce 1D-myo-inositol 1,3,4,5-tetrakisphosphate, 1D-myo-inositol 3,4-bisphosphate, myo-inositol 1,3,4,6-tetrakisphosphate, myo-inositol 1,3-bisphosphate.
- 1D-myo-inositol 3,4-bisphosphate is used to produce 1D-myo-inositol 3-phosphate [PMID 7608176, 9295334].
- 5-diphospho-1D-myo-inositol pentakisphosphate is used to produce 5,6-bis(diphospho)-1D-myo-inositol tetrakisphosphate, myo-inositol hexakisphosphate.
- D-glucopyranose 6-phosphate is used to produce 1D-myo-inositol 3-phosphate [PMID 15024000].
- 5,6-bis(diphospho)-1D-myo-inositol tetrakisphosphate is used to produce 5-diphospho-1D-myo-inositol pentakisphosphate.
- IMPA1 controls production of myo-inositol [PMID 1377913, 2906139, 9322233, 17068342].
- INPP1 controls production of 1D-myo-inositol 4-phosphate [PMID 8390685]; 1D-myo-inositol 3,4-bisphosphate [PMID 2906139, 8390685].
- INPP4A controls production of 1D-myo-inositol 3-phosphate [PMID 7608176, 9295334].
- INPP4B controls production of myo-inositol 1,3-bisphosphate [PMID 7608176, 9295334].
- INPP5J controls production of 1D-myo-inositol 1,4-bisphosphate [PMID 1718960, 7721860, 7761412, 8006039, 9430698, 10593988 and 1 more]; 1D-myo-inositol 1,3,4-trisphosphate.
- IP6K1 controls production of 5-diphospho-1D-myo-inositol pentakisphosphate.
- IPMK controls production of 1D-myo-inositol 1,3,4,5-tetrakisphosphate, 1D-myo-inositol 1,4,5,6-tetrakisphosphate, ADP; myo-inositol 1,3,4,5,6-pentakisphosphate [PMID 12223481, 16293229].
- IPPK controls production of myo-inositol hexakisphosphate.
- ISYNA1 controls production of 1D-myo-inositol 3-phosphate [PMID 15024000].
- ITPK1 controls production of 1D-myo-inositol 1,3,4,5-tetrakisphosphate, 1D-myo-inositol 3,4,5,6-tetrakisphosphate, ATP, myo-inositol 1,3,4,6-tetrakisphosphate.
- ITPKA controls production of 1D-myo-inositol 1,3,4,5-tetrakisphosphate.
- MINPP1 controls production of 1D-myo-inositol 1,4,5,6-tetrakisphosphate [PMID 9923613, 10087200]; myo-inositol 1,3,4,5,6-pentakisphosphate [PMID 7832765]; 1D-myo-inositol 1,4,5-trisphosphate, phosphate(3-).
- NUDT3 controls production of 5-diphospho-1D-myo-inositol pentakisphosphate, myo-inositol hexakisphosphate.
- PPIP5K1 controls production of 5,6-bis(diphospho)-1D-myo-inositol tetrakisphosphate.
- water reacts with 1D-myo-inositol 1,3,4,5-tetrakisphosphate.
- ATP reacts with 1D-myo-inositol 1,4,5,6-tetrakisphosphate.
- myo-inositol 1,3,4,5,6-pentakisphosphate reacts with ADP.

Genes (14): IMPA1, INPP1, INPP4A, INPP4B, INPP5J, IP6K1, IPMK, IPPK, ISYNA1, ITPK1, ITPKA, MINPP1, NUDT3, PPIP5K1
Small molecules (21): 1D-myo-inositol 1,3,4,5-tetrakisphosphate; 1D-myo-inositol 1,3,4-trisphosphate; 1D-myo-inositol 1,4,5,6-tetrakisphosphate; 1D-myo-inositol 1,4,5-trisphosphate; 1D-myo-inositol 1,4-bisphosphate; 1D-myo-inositol 3,4,5,6-tetrakisphosphate; 1D-myo-inositol 3,4-bisphosphate; 1D-myo-inositol 3-phosphate; 1D-myo-inositol 4-phosphate; 5,6-bis(diphospho)-1D-myo-inositol tetrakisphosphate; 5-diphospho-1D-myo-inositol pentakisphosphate; ADP; ATP; D-glucopyranose 6-phosphate; myo-inositol; myo-inositol 1,3,4,5,6-pentakisphosphate; myo-inositol 1,3,4,6-tetrakisphosphate; myo-inositol 1,3-bisphosphate; myo-inositol hexakisphosphate; phosphate(3-); water

Pathway: Inositol Phosphate Metabolism